Automatic matches of the figure's words to Homo sapiens gene names (unchecked): SHPRH, MIR4688, MIR612

Caption: Graphical abstract of how circ-0001649 inhibits hepatocellular carcinoma progression. A schematic model of circ-0001649/miRNAs/SHPRH signaling pathway in hepatocellular carcinoma. circ-0001649 competitively binds to miR-127-5p, miR-612 and miR-4688, resulting in upregulation of SHPRH. Furthermore, upregulation of SHPRH inhibits the clonogenicity, migration and proliferation of HCC cell lines.
Paper: Circular RNA hsa_circ_0001649 inhibits hepatocellular carcinoma progression via multiple miRNAs sponge. Yang Su, et al. Aging (Albany NY). 2019 May 31;11(10):3362-3375. PMC6813922, F7
Pathway figure: Graphical abstract of how circ-0001649 inhibits hepatocellular carcinoma progression
